TFCP2: innate immunity interactions
Curated in InnateDB. Organism: Homo sapiens.

ADPRH interacts with TFCP2 (physical association). two hybrid, PMID 25416956